TM2D2: innate immunity interactions
Curated in InnateDB. Organism: Homo sapiens.

TM2D2 interacts with EGR1 (physical association; TM2D2 dna). chromatin immunoprecipitation assay, monocyte, peripheral blood, PMID 19374776